Increased SARS-CoV-2 production leads to Toll Like Receptor (TLR) Dysregulation
Key event relationship 2351, AOP-Wiki
Upstream event: Increased SARS-CoV-2 production
Downstream event: Toll Like Receptor (TLR) Dysregulation

Part of:
- Binding of SARS-CoV-2 to ACE2 receptor leading to acute respiratory distress associated mortality (AOP 320)